Caption: Structural equation model analysis of data outlined after the theoretical framework generated through a partial least squares estimation technique, with path coefficients of the pathway model (i.e. inner model). The model outlines the hypothesized relationships among the factors in the HDLoC model. Significant direct associations between latent variables are presented in bold.
Paper: The influence of locus of control on self-rated health in context of chronic disease: a structural equation modeling approach in a cross sectional study. Erik Berglund, et al. BMC Public Health. 2014;14:492-492. PMC4070405, F2
Pathway figure: Structural equation model analysis of data outlined after the theoretical framework generated through a partial least squares estimation technique, with path coefficients of the pathway model (i.e
